Relations of Homo sapiens MIR1180 in Comparative Toxicogenomics Database, through Pathway Commons

MIR1180 is affected by Arsenic [PMID 25304211]; Benzo[k]fluoranthene [PMID 23993976]; amphotericin B [PMID 28534445]; benzo[a]pyrene [PMID 27901495]; crocidolite asbestos [PMID 32311379]; hydrogen peroxide [PMID 26339600]; tetraphene [PMID 23993976].